ETHE1 (ethylmalonic encephalopathy 1)
Signalling relations curated in SPIKE. Organism: Homo sapiens.

Interacts with: ATP6V1H (IP) [PMID 16169070]; RIF1 (Y2H) [PMID 17145710]; IGSF21 (Y2H) [PMID 16169070, 17145710]; RELA (IP) [PMID 16189514]; LRIF1 (Y2H) [PMID 16169070]